# phenylpyruvate C(3)-methyltransferase
KEGG ortholog K21457
Symbol: mppJ
EC: 2.1.1.281

Functional classification
- KEGG Orthology (KO) > Not Included in Pathway or Brite > Unclassified: metabolism > Enzymes with EC numbers
- Enzymes > 2. Transferases > 2.1  Transferring one-carbon groups > 2.1.1  Methyltransferases > 2.1.1.281  phenylpyruvate C3-methyltransferase

References
- Huang YT et al. In vitro characterization of enzymes involved in the synthesis of nonproteinogenic residue (2S,3S)-beta-methylphenylalanine in glycopeptide antibiotic mannopeptimycin. Chembiochem 10:2480-7 (2009) doi:10.1002/cbic.200900351
